Linear-Malto-Oligosaccharides (cpd27410) in ModelSEED biochemistry

formula C24H41O21R, charge 0; SMILES *O[C@@H]1O[C@H](CO)[C@@H](O[C@@H]2O[C@H](CO)[C@@H](O[C@@H]3O[C@H](CO)[C@@H](O[C@H]4O[C@H](CO)[C@@H](O)[C@H](O)[C@H]4O)[C@H](O)[C@H]3O)[C@H](O)[C@H]2O)[C@H](O)[C@H]1O

Synonyms: a linear malto-oligosaccharide

MetaCyc Linear-Malto-Oligosaccharides

Formed in:
- H2O + Branched-Unphos-Amylopectin-Tails <=> Amylopectin + Linear-Malto-Oligosaccharides (rxn22743, EC 3.2.1.68)
- Starch <=> Linear-Malto-Oligosaccharides (rxn40994)
- H2O + Long-linear-glucans <=> Linear-Malto-Oligosaccharides (rxn46879)
- Phosphate + Linear-Malto-Oligosaccharides <=> Glucose-1-phosphate + Linear-Malto-Oligosaccharides (rxn60822)
- H2O + Linear-Malto-Oligosaccharides <=> Maltose + Linear-Malto-Oligosaccharides (rxn60847)
Consumed in:
- H2O + Linear-Malto-Oligosaccharides <=> Maltose (rxn47255)
- Linear-Malto-Oligosaccharides <=> a linear isomalto/malto-polysaccharide (rxn58426)